MNXR101780: mycolic-acid-conglomeration-flux

Reaction: Mycolate compounds (all) = Methoxy mycolate (2 cyclopropanated rings)
Not balanced or not checked.
Compounds:
- Mycolate compounds (all) (MNXM1934; biggM:rmyc)
- Methoxy mycolate (2 cyclopropanated rings) (MNXM7522; biggM:mmycolate)

The same reaction in each source database:
- BiGG MYCFLUX2: Mycolate compounds (all) = Methoxy mycolate (2 cyclopropanated rings)
- ModelSEED rxn10635 (mycolic-acid-conglomeration-flux; MYCFLUX2; mycolic acid conglomeration flux): methoxy mycolate (2 cyclopropanated rings) = mycolate compounds (all)
